Possible Homo sapiens genes, matched automatically to the figure's text: ATR, PTEN, ATM, PLAU, SPARC, CD4, PLEK, LAMC1, KCNN2, SPEG, CCNE1, LPP, RASSF2, PRRX1, GSN, TAGLN, SMPD1, FLNA, RASAL1, ZNF367, EPPK1, PXN, ACADS, ILK, S100A6, ACTA2, NCOA1, PARVA, PLAGL1, ZNF350, DCXR, APLP2, SP1, SAMD11, DES

Caption: Graphical representation of the genomic neighborhoods of SRF and ZNF350. Genes are represented as nodes, and the biological relationship between two nodes is represented as an edge. All edges are either between the master regulator and its predicted targets or supported by at least one reference from the literature, a textbook, or canonical information stored in the Ingenuity Pathways Knowledge Base. Nodes are displayed using various shapes that represent the functional class of the gene product. In panel A for SRF, colored boxes encircle genes that are annotated to biological processes (cancer, muscle development, and cell movement) or signaling pathway (PTEN signaling, VEGF signaling, and ATM signaling). All genes shown here are differentially expressed between GIST and LMS (q < 0.001). Regulatory connections are shown by dotted arrows pointing the direction of regulation. MKL1 is the only upstream molecule known to regulate SRF, which, in turn, regulates the expression of several marker genes, including the computational marker PRUNE2 and MYOCD, which regulates immunohistochemical marker smooth muscle actin. In panel B for ZNF350, colored boxes encircle genes that are annotated to cancer, cell death, or integrin signaling. Notably, ZNF350 is predicted to bind to the promoter of muscle-specific immunohistochemical marker of LMS, desmin (DES).
Paper: A systems biological approach to identify key transcription factors and their genomic neighborhoods in human sarcomas. Antti Ylipää, et al. Chin J Cancer. 2011 Jan;30(1):27-40. PMC4012261, Figure 6
Pathway figure: Graphical representation of the genomic neighborhoods of SRF and ZNF350
